Relations of Homo sapiens AHRR in Comparative Toxicogenomics Database, through Pathway Commons
Pathway Commons computed the links between genes from records about chemicals. Many just mean that two genes share a chemical or a treatment in the cited papers.

AHRR changes the state of AHR [PMID 21256203]; CYP1A1 [PMID 21256203].
AHRR controls expression of AHR [PMID 30980910]; ARNT [PMID 30980910]; CYP1A1 [PMID 16972786, 18540824, 18848529, 19710929, 20110263, 30980910].
AHRR has its expression controlled by AHR [PMID 34520756]; NFKB2 [PMID 30980910]; TGFB1 [PMID 30165855]; TIPARP [PMID 24806346].
AHRR is affected by (-)-cotinine [PMID 22851337]; 1,2,3,4,6,7,8-Heptachlorodibenzodioxin [PMID 25654323]; 1,2,3,4,6,7,8-Heptachlorodibenzofuran [PMID 25654323]; 1,2,3,4,7,8-Hexachlorodibenzofuran [PMID 25654323]; 1,2,3,7,8-Pentachlorodibenzodioxin [PMID 24472611, 25654323, 29738842]; 17beta-estradiol [PMID 30165855]; 2,3,4,7,8-Pentachlorodibenzofuran [PMID 24472611, 25654323, 29738842]; 2,3,7,8-Tetrachlorodibenzofuran [PMID 25654323, 32109520]; 2,3,7,8-tetrachlorodibenzodioxine [PMID 11742002, 12520768, 12655030, 14575644, 15013435, 15591033 and 72 more]; 3,3',4,4',5-pentachlorobiphenyl [PMID 21703328, 23146750, 23196670, 29738842, 31563530, 32119087]; 3-methylcholanthrene [PMID 9887096, 11423533, 12655030, 14672759]; 5-aza-2'-deoxycytidine [PMID 21515334]; Arsenic [PMID 25304211]; CGP 52608 [PMID 28238834]; CH-223191 [PMID 29704546, 29738842]; Indeno[1,2,3-cd]pyrene [PMID 32251684]; KN-93 [PMID 18089838]; N(alpha)-methyl-L-tryptophan [PMID 31054353]; Nor-9-carboxy-delta9-THC [PMID 30521419]; Rutecarpine [PMID 20449727]; StemRegenin 1 [PMID 20688981]; afimoxifene [PMID 19901195]; aflatoxin B1 [PMID 27153756]; annomontine [PMID 20449727]; anthracene [PMID 28710019].
AHRR is affected by arecoline [PMID 17234337]; aristolochic acid A [PMID 33212167]; benzo[a]pyrene [PMID 16519320, 19879285, 20064835, 20106945, 20127859, 21256954 and 12 more]; benzo[a]pyrene diol epoxide I [PMID 19150397, 20382639]; beta-naphthoflavone [PMID 12520768, 14551997, 25218365]; bisphenol A [PMID 31601247]; cadmium atom [PMID 32484362, 35301059]; carbamazepine [PMID 25979313]; cisplatin [PMID 27392435]; cobalt dichloride [PMID 19320972]; cyclosporin A [PMID 27989131]; dioxygen [PMID 17599377]; eugenol [PMID 22686307]; fluoranthene [PMID 28710019]; fluorene [PMID 32385190]; fonofos [PMID 22847954]; fulvestrant [PMID 31601247]; hydrogen peroxide [PMID 25460656]; iron dichloride [PMID 35984750]; isoeugenol [PMID 22686307]; melphalan [PMID 22363485]; naphthalene [PMID 28710019]; parathion [PMID 22847954]; perfluorooctanoic acid [PMID 35548680]; phenanthrene [PMID 28710019].
AHRR is affected by picene [PMID 32251684]; polycyclic arene [PMID 12655030, 28710019, 30980910]; propanal [PMID 26079696]; pyrene [PMID 28710019]; quercetin [PMID 21256954, 21632981]; silver molecular entity [PMID 29703973]; terbufos [PMID 22847954].
AHRR is in a complex with CYP1A1; CYP1B1; MAP2K7; PNPO; RORA; RPL22; XRCC6.